Reaction: Periplasmic lipopolysaccharide group O:2 with a short O antigen polysaccharide + undecaprenyl diphosphate = Periplasmic O antigen group O:2 polysaccharide with a short chain length (15 repeat units) + Core oligosaccharide lipid A
Not balanced or not checked.
Compounds:
- Periplasmic lipopolysaccharide group O:2 with a short O antigen polysaccharide (MNXM1092106; biggM:LPS2_ST)
- undecaprenyl diphosphate (MNXM1364680; chebi:53042), C55H92O7P2, charge 0, SMILES CC(C)=CCCC(C)=CCCC(C)=CCCC(C)=CCCC(C)=CCCC(C)=CCCC(C)=CCCC(C)=CCCC(C)=CCCC(C)=CCCC(C)=CCOP(=O)(O)OP(=O)(O)O
- Periplasmic O antigen group O:2 polysaccharide with a short chain length (15 repeat units) (MNXM1092314; biggM:OA2_ST)
- Core oligosaccharide lipid A (MNXM47647; biggM:colipa), C176H307N2O100P4, charge -7, SMILES CCCCCCCCCCCCCC(=O)OC(CCCCCCCCCCC)CC(=O)OC1C(NC(=O)CC(CCCCCCCCCCC)OC(=O)CCCCCCCCCCC)C(OCC2OC(OP(=O)([O-])O)C(NC(=O)CC(O)CCCCCCCCCCC)C(OC(=O)CC(O)CCCCCCCCCCC)C2O)OC(COC2(C(=O)[O-])CC(OC3(C(=O)[O-])CC(OC4(C(=O)[O-])CC(O)C(O)C(C(O)CO)O4)C(OC4OC(C)C(O)C(O)C4O)C(C(O)CO)O3)C(OC3OC(C(O)CO)C(OP(=O)([O-])O)C(OC4OC(C(O)COC5OC(C(O)CO)C(O)C(O)C5O)C(OP(=O)([O-])O)C(OC5OC(COC6OC(CO)C(O)C(O)C6O)C(O)C(OC6OC(CO)C(O)C(O)C6OC6OC(COC7OC(C(O)CO)C(O)C(O)C7O)C(O)C(O)C6O)C5O)C4O)C3O)C(C(O)CO)O2)C1OP(=O)([O-])O

The same reaction in each source database:
- BiGG: H+ + Undecaprenyl diphosphate + Periplasmic lipopolysaccharide group O:2 with a short O antigen polysaccharide = Core oligosaccharide lipid A + Periplasmic O antigen group O:2 polysaccharide with a short chain length (15 repeat units)

Names: Short O-antigen polysaccharide consisting of 15 repeat units group O:2 to lipopolysaccharide ligase

Source identifiers: BiGG OA2LST
MetaNetX MNXR159893
